# pdhR-aceEF-lpdA

Organism: Escherichia coli K-12 MG1655
Source: RegulonDB 14.5
Location: 122092-129336, forward strand
Promoter sequences: the transcription start is the capital letter

Genes in order:
1. pdhR (b0113): DNA-binding transcriptional dual regulator PdhR
2. aceE (b0114): pyruvate dehydrogenase E1 component
3. aceF (b0115): pyruvate dehydrogenase E2 subunit
4. lpd (b0116): lipoamide dehydrogenase

Transcription units:
- pdhR, aceE, aceF, lpd, from promoter pdhRp2 (sigma38), start -58 from pdhR, sequence ttcatgatttcaatcaaaacctgtatggacataaggtgaatactttgttactttagcgtcAcagacatgaaattggtaaga; activated by FNR, CRP-cyclic-AMP; repressed by phosphorylatedBtsR, Cra, FNR, PdhR; ends at a mapped terminator. Strong evidence, PMID 9720032.
- aceE, aceF, from promoter aceEp2 (sigma38), start -48 from aceE, sequence aaagcgcggcaactaaacgtagaacctgtcttattgagctttccggcgagagttcaatggGacaggttccagaaaactcaa; repressed by NsrR, FNR, ArcA-phosphorylated; ends at a mapped terminator. Strong evidence, PMID 3897791, 33417680.
- aceE, aceF, from promoter aceEp1 (sigma70), start -48 from aceE, sequence aaagcgcggcaactaaacgtagaacctgtcttattgagctttccggcgagagttcaatggGacaggttccagaaaactcaa; repressed by NsrR, ArcA-phosphorylated, FNR; ends at a mapped terminator. Strong evidence, PMID 3897791, 33417680.
- pdhR, aceE, aceF, lpd, from promoter pdhRp (sigma70), start -58 from pdhR, sequence ttcatgatttcaatcaaaacctgtatggacataaggtgaatactttgttactttagcgtcAcagacatgaaattggtaaga; activated by CRP-cyclic-AMP, FNR; repressed by Cra, phosphorylatedBtsR, PdhR, FNR; ends at a mapped terminator. Strong evidence, PMID 9720032.
- lpd, from promoter lpdAp (sigma70), start -195 from lpd, sequence tagacaaatcggttgccgtttgttgtttaaaaattgttaacaattttgtaaaataccgacGgatagaacgacccggtggtg; activated by [2Fe-2S] cluster, FNR, Fis; repressed by [2Fe-2S] cluster, FNR, CRP-cyclic-AMP, ArcA-phosphorylated; ends at a mapped terminator. Strong evidence, PMID 9720032, 21272324.
